Wnt7b: innate immunity interactions
Curated in InnateDB. Organism: Mus musculus.

- Zfp322a interacts with Wnt7b (physical association; Wnt7b dna). chromatin immunoprecipitation array, embryonic stem cell line, PMID 24550733